A biochemical reaction

Equation
ADP-ribose + H2O <=> AMP + D-Ribose 5-phosphate

Compounds
  H2O (C00001, H2O)
  AMP (C00020, C10H14N5O7P)
  D-Ribose 5-phosphate (C00117, C5H11O8P)
  ADP-ribose (C00301, C15H23N5O14P2)

Substrate-product pairs
  AMP / ADP-ribose (RC00002)
  D-Ribose 5-phosphate / ADP-ribose (RC00002)

Pathways
  Purine metabolism (map00230)
  Metabolic pathways (map01100)

Name of this reaction: ADP-ribose ribophosphohydrolase
KEGG reaction R01054

Enzymes
  ADP-ribose diphosphatase (EC 3.6.1.13)
  ADP-sugar diphosphatase (EC 3.6.1.21)
  Mn2+-dependent ADP-ribose/CDP-alcohol diphosphatase (EC 3.6.1.53)
  (EC 3.6.1.-)

Orthologs
  ADP-ribose diphosphatase (nudF, K01515): budding yeast YSA1; E. coli nudF
  manganese-dependent ADP-ribose/CDP-alcohol diphosphatase (ADPRM, K01517): human ADPRM; Arabidopsis AT4G24730
  ADP compounds hydrolase (nudE, K08312): E. coli nudE
  ADP-ribose diphosphatase / 8-oxo-dGDP phosphatase / ADP-D-ribose pyrophosphorylase (NUDT5, K13987): human NUDT5
  ADP-ribose diphosphatase (NUDT9, K13988): human NUDT9
  ADP-ribose/FAD diphosphatase (NUDT23, K18453): Arabidopsis NUDX23
  ADP-ribose/NAD+ diphosphatase (NUDT2_6_7_10, K26956): Arabidopsis NUDT6, NUDT7, NUDT10, NUDT2

Cross-references
  RHEA: 10415
